Curated chemical-gene interactions, Comparative Toxicogenomics Database
Organism: Chelydra serpentina

The compound results in increased expression of mRNA:
- AR, CYP19A1, KISS1R, PDYN, POMC, PRLH (PMID 27495953)

Compound: Atrazine (MeSH D001280)
